microRNA: hsa-miR-449a
Species: Homo sapiens
Database: miRTarBase
Content: experimentally tested microRNA to target interactions; genes are those of the organism named

Repressed targets with strong evidence (34):
- ADAM10 (ADAM metallopeptidase domain 10): Luciferase reporter assay, qRT-PCR, Western blot; PMID 27398144
- BCL2 (BCL2 apoptosis regulator): ChIP-seq, Luciferase reporter assay (site UCGAAUCAGCUAUUU-------ACUGCCAA); Flow, Luciferase reporter assay, qRT-PCR, Western blot (site UUUACAAUGUCAUAUACUGCCAU, UCGAAUCAGCUAUUUACUGCCAA); Luciferase reporter assay, qRT-PCR, Western blot; qRT-PCR, Western blot; Western blot (site ACUGCC); PMID 21569010, 24248414, 24260067, 24960059, 27351886
- CAPN6 (calpain 6): Luciferase reporter assay, qRT-PCR, Western blot; PMID 26375440
- CCN5 (cellular communication network factor 5): Luciferase reporter assay; PMID 19351815
- CCND1 (cyclin D1): Flow, Immunoblot, Luciferase reporter assay (site UUUACAAUGUCAUAUACUGCCA); Flow, Luciferase reporter assay, qRT-PCR, Western blot (site UUUACAAUGUCAUAUACUGCCAU); PMID 20948989, 24248414
- CCNE2 (cyclin E2): Luciferase reporter assay, Western blot; PMID 21418558
- CDC25A (cell division cycle 25A): Luciferase reporter assay, Microarray, qRT-PCR, Western blot, Reporter assay;Western blot;Other (site UCAUUAGGUUGAAAUACUGCCAU); Luciferase reporter assay; PMID 19833767, 23590309
- CDK4 (cyclin dependent kinase 4): Western blot; PMID 19833767
- CDK6 (cyclin dependent kinase 6): Luciferase reporter assay, Microarray, qRT-PCR, Western blot, Reporter assay;Western blot;Other (site AGCAGUGUGGAAAUUCACUGCCU, GUACUUUCUGCCACACACUGCCU); ChIP-seq, Flow, Immunohistochemistry, Immunoprecipitaion, qRT-PCR, Western blot; Immunofluorescence, qRT-PCR, Western blot; Luciferase reporter assay (site UACUUUCUGCCACACACUGCCU, CCAUAAAGACAAU-CACUGCCA); PMID 19833767, 24810364, 25202363, 25760387
- CREB5 (cAMP responsive element binding protein 5): Luciferase reporter assay; PMID 27138288
- CRIP2 (cysteine rich protein 2): Luciferase reporter assay, qRT-PCR, Western blot; PMID 26934316
- E2F3 (E2F transcription factor 3): Luciferase reporter assay, qRT-PCR, Western blot; Flow, Luciferase reporter assay, qRT-PCR, Western blot (site CAAUUAAUUUGUAAACACUGCCA); PMID 24211326, 25871967
- FLOT2 (flotillin 2): Luciferase reporter assay, qRT-PCR, Western blot (site 5'cuuuaccccacuAUGTGACGGa3', 5'cuuuaccccacuUUCACUGCCa3'); PMID 26576674
- FOS (Fos proto-oncogene, AP-1 transcription factor subunit): Luciferase reporter assay, qRT-PCR, Western blot; PMID 26471185
- GMNN (geminin DNA replication inhibitor): Luciferase reporter assay, Western blot; PMID 21418558
- HDAC1 (histone deacetylase 1): Luciferase reporter assay, qRT-PCR, Western blot, Reporter assay;Other (site GTGAGCCAAGAAACACTGCCT); Luciferase reporter assay, Western blot; Luciferase reporter assay (site CACUGCCU); PMID 19252524, 21418558, 25405810
- HNF4A (hepatocyte nuclear factor 4 alpha): Luciferase reporter assay, Western blot (site cuaagggccacaucccacugcca); Luciferase reporter assay (site CUAAGGGCCACAUCCCACUGCCA, UUCUCAUGUUGAAGCCACUGCCU); PMID 22232426, 23298640
- ITPR1 (inositol 1,4,5-trisphosphate receptor type 1): qRT-PCR, Western blot; PMID 24960059
- LEF1 (lymphoid enhancer binding factor 1): Luciferase reporter assay, qRT-PCR, Western blot (site AAAGACAAUCACUGCCA); Luciferase reporter assay, qRT-PCR, Western blot, microarray; PMID 22769578, 31513434
- MAP2K1 (mitogen-activated protein kinase kinase 1): qRT-PCR, Western blot; Luciferase reporter assay, qRT-PCR, Western blot (site CACUGCC); PMID 24960059, 26609480
- MAZ (MYC associated zinc finger protein): Luciferase reporter assay, qRT-PCR, Western blot (site CACUGCC); PMID 25487955
- MET (MET proto-oncogene, receptor tyrosine kinase): Luciferase reporter assay, Western blot; Luciferase reporter assay, Western Blot, qRT-PCR; Luciferase reporter assay, qRT-PCR, Western blot (site GUCCAAUGGUUUUUUCACUGCCU); PMID 21418558, 23734217, 26471185
- MFAP4 (microfibril associated protein 4): Luciferase reporter assay; PMID 25760387
- MYC (MYC proto-oncogene, bHLH transcription factor): Luciferase reporter assay, Western blot (site TTTAGCCATAAT-GTAAACTGCCT); PMID 27250340
- MYCN (MYCN proto-oncogene, bHLH transcription factor): Luciferase reporter assay (site ggacagucacugcca, uaguaauucuuacacugc); Luciferase reporter assay; PMID 26891231, 27764804
- NOTCH1 (notch receptor 1): ChIP-seq, Luciferase reporter assay (site UAUUUUACACAGAAACACUGCCU); Immunofluorescence, Luciferase reporter assay, qRT-PCR, Western blot; ChIP-seq, Luciferase reporter assay, Immunofluorescence, qRT-PCR, Western blot; PMID 21569010, 23226395, 32402942, 31853185
- NOTCH2 (notch receptor 2): Luciferase reporter assay, qRT-PCR; PMID 32402942
- PKP4 (plakophilin 4): Luciferase reporter assay; PMID 25760387
- POU2F1 (POU class 2 homeobox 1): Luciferase reporter assay, qRT-PCR, Western blot (site GGACUGCCAG); PMID 26375440
- RRAS (RAS related): Immunocytochemistry, In situ hybridization, Luciferase reporter assay, qRT-PCR, Western blot (site AAGCUCUCGGGACUAGCUGCCU, GGGCUCCGGGUCACUGCUG); PMID 26381333
- SATB2 (SATB homeobox 2): PAR-CLIP, HITS-CLIP, luciferasereporterassay, qrt-pcr; PMID 33787491
- SIRT1 (sirtuin 1): Luciferase reporter assay, Western blot; Immunoblot, Luciferase reporter assay, qRT-PCR (site CCCAGCUAGGACCAU-UACUGCCA, CCCACCAAGGACCAU-UAGUCCGA); Luciferase reporter assay, qRT-PCR, Western blot (site ACUGCCA); PMID 21418558, 26988912, 27421775
- TSEN15 (tRNA splicing endonuclease subunit 15): Luciferase reporter assay; PMID 25760387
- XIST (X inactive specific transcript): Luciferase reporter assay, qRT-PCR, Western blot; PMID 28248928

Tested and not found to be a functional target (1):
- HDAC8 (histone deacetylase 8): Western blot; PMID 19252524

Weak evidence from HITS-CLIP, PMID 22927820 (1):
- MKLN1 (muskelin 1)

Weak evidence from HITS-CLIP, PMID 23313552 (2):
JARID2, POTED

Weak evidence from HITS-CLIP, PMID 23824327 (7):
- ITGB3 (integrin subunit beta 3)
- SSX5 (SSX family member 5)
- AASDHPPT (aminoadipate-semialdehyde dehydrogenase-phosphopantetheinyl transferase)
- CPEB3 (cytoplasmic polyadenylation element binding protein 3)
- DDA1 (DET1 and DDB1 associated 1)
- CLIC5 (CLIC family member 5)
- IER5 (immediate early response 5)

Weak evidence from HITS-CLIP, PMID 24906430 (2):
VAV3, ITGA11

Weak evidence from HITS-CLIP, PMID 28735896 (1):
- MRNIP (MRN complex interacting protein)

Weak evidence from PAR-CLIP, PMID 20371350 (8):
- COA8 (cytochrome c oxidase assembly factor 8)
- HSPA1B (heat shock protein family A (Hsp70) member 1B)
- PAPLN (papilin, proteoglycan like sulfated glycoprotein)
- SMAD4 (SMAD family member 4)
- TPCN2 (two pore segment channel 2)
- VASN (vasorin)
- VCF1 (VCP nuclear cofactor family member 1)
- VPS37D (VPS37D subunit of ESCRT-I)

Weak evidence from PAR-CLIP, PMID 21572407 (11):
HSPA13, SLC35G2, GXYLT2, MOAP1, ZDHHC16, EVI5L, HOXA13, BMP3, CBX3, KBTBD6, MIGA1

Weak evidence from PAR-CLIP, PMID 22012620 (4):
- C18orf32 (chromosome 18 open reading frame 32)
- PODXL (podocalyxin like)
- RWDD2A (RWD domain containing 2A)
- TGFBR2 (transforming growth factor beta receptor 2)

Weak evidence from PAR-CLIP, PMID 22100165 (4):
GMFB, DNAAF3, MFSD8, CTIF

Weak evidence from PAR-CLIP, PMID 22291592 (1):
MAST3

Weak evidence from PAR-CLIP, PMID 23446348 (23):
SAR1A TMEM167A PHF19 RRAGD ZNF623 GAS1 DCTN5 TM9SF3 UBXN2B SESN2 XBP1P1 FICD VPS37B CDKN1B UBL4A ZRSR2P1 TXNIP ZNF551 ZNF644 BCL2L13 SHOC2 PEG10 RTL8A

Weak evidence from PAR-CLIP, PMID 23592263 (32):
- ARHGAP1 (Rho GTPase activating protein 1)
- ATXN1L (ataxin 1 like)
- BAZ2A (bromodomain adjacent to zinc finger domain 2A)
- CCL22 (C-C motif chemokine ligand 22)
- CNOT4 (CCR4-NOT transcription complex subunit 4)
- COPZ1 (coat protein complex I subunit zeta 1)
- CYTH3 (cytohesin 3)
- DDX19B (DEAD-box helicase 19B)
- DYRK3 (dual specificity tyrosine phosphorylation regulated kinase 3)
- EDEM3 (ER degradation enhancing alpha-mannosidase like protein 3)
- EFNB1 (ephrin B1)
- FOXN3 (forkhead box N3)
- GPR156 (G protein-coupled receptor 156)
- HIRIP3 (HIRA interacting protein 3)
- IFNLR1 (interferon lambda receptor 1)
- KMT2D (lysine methyltransferase 2D)
- LNPK (lunapark, ER junction formation factor)
- MBD6 (methyl-CpG binding domain protein 6)
- MDM4 (MDM4 regulator of p53)
- MKNK2 (MAPK interacting serine/threonine kinase 2)
- NEUROD2 (neuronal differentiation 2)
- PLA2G2D (phospholipase A2 group IID)
- RGP1 (RGP1 partner of RAB6A GEF complex)
- SF3B3 (splicing factor 3b subunit 3)
- SHMT1 (serine hydroxymethyltransferase 1)
- SLC4A2 (solute carrier family 4 member 2)
- SPAM1 (sperm adhesion molecule 1)
- SSBP2 (single stranded DNA binding protein 2)
- SYNGR2 (synaptogyrin 2)
- TNRC18P2 (trinucleotide repeat containing 18 pseudogene 2)
- TSN (translin)
- UST (uronyl 2-sulfotransferase)

Weak evidence from PAR-CLIP, PMID 24398324 (1):
- GIGYF1 (GRB10 interacting GYF protein 1)

Weak evidence from PAR-CLIP, PMID 26701625 (21):
ANKS1A, CRABP2, FKBP8, FOSL1, FZR1, KLHDC10, LDHA, MAP4, MLLT1, NFE2L1, PDXK, PGAP4, POLL, PTPRJ, RAB11FIP4, RALY, SEC61A1, SHANK3, SKI, TRPV2, ULBP2

Weak evidence from PAR-CLIP, PMID 27292025 (9):
- ADGRG3 (adhesion G protein-coupled receptor G3)
- ATP6V1E1 (ATPase H+ transporting V1 subunit E1)
- NUDT3 (nudix hydrolase 3)
- MCFD2 (multiple coagulation factor deficiency 2, ER cargo receptor complex subunit)
- RDH11 (retinol dehydrogenase 11)
- DGAT2L6 (diacylglycerol O-acyltransferase 2 like 6)
- ZNF614 (zinc finger protein 614)
- PPP1R11 (protein phosphatase 1 regulatory inhibitor subunit 11)
- ZMYM4 (zinc finger MYM-type containing 4)
